Organism: Shewanella frigidimarina (strain NCIMB 400)

Sub-pathway: adenosylcobalamin from cob(II)yrinate a,c-diamide
Step 7 of 7: Adenosylcobinamide-GDP ribazoletransferase, gene cobS (Sfri_0877), UniProt Q086T5, EC 2.7.8.26
  alpha-ribazole + adenosylcob(III)inamide-GDP = adenosylcob(III)alamin + GMP + H(+) [RHEA:16049]
  alpha-ribazole 5'-phosphate + adenosylcob(III)inamide-GDP = adenosylcob(III)alamin 5'-phosphate + GMP + H(+) [RHEA:23560]
  Cofactors: Mg(2+)
  Location: Cell inner membrane; Multi-pass membrane protein
  Function: Joins adenosylcobinamide-GDP and alpha-ribazole to generate adenosylcobalamin (Ado-cobalamin). Also synthesizes adenosylcobalamin 5'-phosphate from adenosylcobinamide-GDP and alpha-ribazole 5'-phosphate.
  Evidence for the pathway: by sequence model

Pathway: adenosylcobalamin biosynthesis (cofactor biosynthesis) in Shewanella frigidimarina (strain NCIMB 400).
